Pathway: UMP biosynthesis via de novo pathway
Organism: Gemmatimonas aurantiaca (strain DSM 14586 / JCM 11422 / NBRC 100505 / T-27)

Class: Pyrimidine metabolism

Sub-pathway: (S)-dihydroorotate from bicarbonate
Step 1 of 3: Carbamoyl phosphate synthase large chain, gene carB (GAU_1968), UniProt C1A4I5, EC 6.3.4.16, 6.3.5.5
  hydrogencarbonate + L-glutamine + 2 ATP + H2O = carbamoyl phosphate + L-glutamate + 2 ADP + phosphate + 2 H(+) [RHEA:18633]
  hydrogencarbonate + NH4(+) + 2 ATP = carbamoyl phosphate + 2 ADP + phosphate + 2 H(+) [RHEA:18029]
  Cofactors: Mg(2+), Mn(2+)
  Evidence for the pathway: by sequence model
Step 2 of 3: Aspartate carbamoyltransferase catalytic subunit, gene pyrB (GAU_1515), UniProt C1A8J7, EC 2.1.3.2
  carbamoyl phosphate + L-aspartate = N-carbamoyl-L-aspartate + phosphate + H(+) [RHEA:20013]
  Evidence for the pathway: by sequence model
